Candidate Homo sapiens genes, from OCR of the figure and alias matching: NNMT, NAPRT, NRK, NAMPT, SARM1, NMNAT2, NMNAT1, NMNAT3, CD38
Candidate Mus musculus genes, from OCR of the figure and alias matching: Nnmt, nr, Naprt, Nrk, Nampt, Sarm1, mn, Nmnat2, Nmnat1, Nmnat3, Cd38, Apk

Caption: A. The metabolic pathways that contribute to the synthesis and degradation of NAD+, highlight the roles of NMNAT and SARM1, in axonal protection and destruction, respectively. (NA = nicotinic acid; NR = nicotinamide riboside; NAM = nicotinamide; NNMT = nicotinamide N-methyl transferase; MNA = 1-methyl nicotinamide; NAPRT = nicotinate phosphoribosyltransferase; NRK = nicotinamide riboside kinase; NAMPT = nicotinamide phosphoribosyltransferase; NaMN = nicotinic acid mononucleotide; NMN = nicotinamide mononucleotide; NMNAT = nicotinamide mononucleotide adenyltransferase isoforms 1, 2, and 3; NaAD = nicotinic acid adenine dinucleotide; NADS = NAD synthase) B. SARM1-mediated cleavage of NAD+ is proposed to hold a pivotal role in the execution of degeneration. Under normal conditions, NMNAT2 is constantly transported by anterograde transport. Injury or disease disrupts the microtubule assembly, transport ceases and the levels of the labile isoform fall, activating SARM1. SARM1 activation leads to cleavage of NAD+ and accumulation of ADPR and cADPR, which can activate Ca2+ channels. Increasing calcium levels activates calcium-activated cysteine proteases, calpains, which can cleave microtubules and neurofilaments leading to degeneration. C. Pathway depicting upstream triggers that lead to SARM1 activation and Wallerian degeneration.
Paper: Emergence of SARM1 as a Potential Therapeutic Target for Wallerian-type Diseases. Heather S. Loring, et al. Cell Chem Biol. ;27(1):1-13. PMC6980728, F3
Pathway figure: NAD+ biosynthetic pathways and model for SARM1-mediated degeneration
